4-O-methyl-alpha-D-glucuronate (cpd24044) in ModelSEED biochemistry

formula C7H11O7, charge -1, mass 208.0; SMILES CO[C@H]1[C@H](O)[C@@H](O)[C@H](O)O[C@@H]1C(=O)[O-]; InChIKey WGLLPAPKWFDHHV-RLZVPWTLSA-M

Synonyms: 4-O-methyl-alpha-D-glucuronic acid

MetaCyc CPD-13789

Formed in:
- H2O + Glucuronoxylans <=> 1-4-beta-Xylan + 4-O-methyl-alpha-D-glucuronate (rxn17911, EC 3.2.1.131)
- H2O [inside] + ATP [inside] + 4-O-methyl-alpha-D-glucuronate [outside] => ADP [inside] + Phosphate [inside] + H+ [inside] + 4-O-methyl-alpha-D-glucuronate [inside] (rxn18411, EC 3.6.3.17)